nlk2 (ZFIN:ZDB-GENE-080320-1)
Organism: Danio rerio
Type: Gene Ontology causal activity model

Annotated activities:
- nlk2 acts causally upstream of or within peptidyl-threonine phosphorylation [PMID 22373574]
- nlk2 acts causally upstream of or within positive regulation of Wnt signaling pathway [PMID 22373574]
- nlk2 acts causally upstream of or within midbrain development [PMID 22373574]